L-arginine biosynthesis in Novosphingobium aromaticivorans (strain ATCC 700278 / DSM 12444 / CCUG 56034 / CIP 105152 / NBRC 16084 / F199)

Class: Amino-acid biosynthesis

Sub-pathway: L-arginine from L-ornithine and carbamoyl phosphate
Step 1 of 3: Ornithine carbamoyltransferase, gene argF (Saro_3140), UniProt Q2G3J8, EC 2.1.3.3
  carbamoyl phosphate + L-ornithine = L-citrulline + phosphate + H(+) [RHEA:19513]
  Location: Cytoplasm
  Function: Reversibly catalyzes the transfer of the carbamoyl group from carbamoyl phosphate (CP) to the N(epsilon) atom of ornithine (ORN) to produce L-citrulline.
  Evidence for the pathway: by sequence model
Step 2 of 3: Argininosuccinate synthase, gene argG (Saro_1195), UniProt Q2G933, EC 6.3.4.5
  L-citrulline + L-aspartate + ATP = 2-(N(omega)-L-arginino)succinate + AMP + diphosphate + H(+) [RHEA:10932]
  Location: Cytoplasm
  Evidence for the pathway: by sequence model
Step 3 of 3: Argininosuccinate lyase, gene argH (Saro_2677), UniProt Q2G4W0, EC 4.3.2.1
  2-(N(omega)-L-arginino)succinate = fumarate + L-arginine [RHEA:24020]
  Location: Cytoplasm
  Evidence for the pathway: by sequence model

Sub-pathway: N(2)-acetyl-L-ornithine from L-glutamate
Step 2 of 4: Acetylglutamate kinase, gene argB (Saro_3297), UniProt Q2G341, EC 2.7.2.8
  N-acetyl-L-glutamate + ATP = N-acetyl-L-glutamyl 5-phosphate + ADP [RHEA:14629]
  Location: Cytoplasm
  Function: Catalyzes the ATP-dependent phosphorylation of N-acetyl-L-glutamate.
  Evidence for the pathway: by sequence model
